# Cisapride Drug Metabolism Action Pathway (SMP0143052, PW144720)

Organism: Homo sapiens
Category: Metabolite Pathway / Drug Action

## Compounds and other labels in the diagram
Cisapride